Pathway figure: Longitudinal intronic RNA-Seq analysis of Parkinson’s disease patients reveals disease-specific nascent transcription
Paper: Longitudinal intronic RNA-Seq analysis of Parkinson’s disease patients reveals disease-specific nascent transcription. Sulev Koks, et al. Exp Biol Med (Maywood). 2022 Jun;247(11):945-957. PMC9189572, F10
Automatic matches of the figure's words to Homo sapiens gene names (unchecked): ATF4, MT-ATP6, WFS1, TRAF2, CASP12, 100187907, SVIP, RBX1, SKP1

Caption: KEGG pathway of the protein processing in the endoplasmic reticulum and the mapped genes from the intronic transcriptome. (A color version of this figure is available in the online journal.)Mapped genes are in red, green, or gray colors.
